APOB: pathway-derived functional interactions
Reactome functional interaction network. Organism: Homo sapiens.

APOB acts on [activation] PECAM1.
APOB acts on and is acted on by [activation, catalysis, same complex, shared input] FAM20C.
APOB is acted on by [activation, same complex, shared input] APOC2, LDLRAP1.
APOB is acted on by [activation] APOA5, FAM20A, LIPC, SAR1B.
APOB is acted on by [catalysis, same complex, shared input] LDLR, LRP8.
APOB is acted on by [catalysis] GPIHBP1, LIPA, LPL, LRP1, LRP2.
APOB is acted on by [expression control] CEBPA, CEBPB, EP300, HNF4A, PPARA, PPARG, PPARGC1A, RAD21, RXRA, SMAD1, SMAD3, SMAD4, SP1, SREBF1, TCF12.
APOB is functionally linked, without direction, to [activation, catalysis, inhibition] MTTP, P4HB.
APOB is functionally linked, without direction, to [same complex, shared input] AAK1, ACTR2, ACTR3, AGRN, AMPH, AP2A1, AP2A2, AP2B1, AP2M1, AP2S1, APOA1, APOA2, APOA4, APOBR, APOC1, APOC4, APOE, ARPC1A, ARPC2, ARPC3, ARPC4, ARPC5, BIN1, CD36, CLTA, CLTB, CLTC, CLTCL1, COLEC12, CTTN, DAB2, DNAJC6, DNM2, EPS15, FCHO1, FCHO2, FGR, FNBP1, FNBP1L, GAK, GAPVD1, GPC1, GPC2, GPC3, GPC4, GPC5, GPC6, HIP1, HIP1R, HSPA8, HSPG2, ITGAM, ITGB2, ITSN1, LPA, LSR, MSR1, NECAP1, OCRL, OLR1, PACSIN2, PIK3C2A, RAB5A, REPS1, SCARB1, SCARF1, SDC1, SDC2, SDC3, SDC4, SGIP1, SH3GL2, SNX9, STAB1, STAB2, SYNJ1, SYNJ2, TLR4, TLR6, TRIP10, VLDLR, WASL.
APOB is functionally linked, without direction, to [shared input] CETP.
APOB is inhibited by (-) [inhibition, same complex, shared input] APOC3.
APOB is inhibited by (-) [inhibition] APOF.